Reaction: 4-hydroxy-2-oxoglutarate glyoxylate-lyase (pyruvate-forming)
KEGG reaction R00470

## Equation
4-Hydroxy-2-oxoglutarate <=> Pyruvate + Glyoxylate

## Compounds
Pyruvate (C00022, C3H4O3)
Glyoxylate (C00048, C2H2O3)
4-Hydroxy-2-oxoglutarate (C01127, C5H6O6)

## Substrate-product pairs
Pyruvate / 4-Hydroxy-2-oxoglutarate (RC00307)
Glyoxylate / 4-Hydroxy-2-oxoglutarate (RC00308)

## Pathways
Glyoxylate and dicarboxylate metabolism (map00630)
Metabolic pathways (map01100)

## Enzymes
4-hydroxy-2-oxoglutarate aldolase (EC 4.1.3.16)
(4S)-4-hydroxy-2-oxoglutarate aldolase (EC 4.1.3.42)

## Orthologs
2-dehydro-3-deoxyphosphogluconate aldolase / (4S)-4-hydroxy-2-oxoglutarate aldolase (eda, K01625): E. coli eda
4-hydroxy-2-oxoglutarate aldolase (HOGA1, K18123): human HOGA1

## Cross-references
RHEA: 18172
